Complex: MMACHC-MMADHC complex
Organism: Mus musculus
Source: CORUM 5.0

Subunits:
- Mmachc
- Mmadhc